MNXR133019: 2-dehydropantoate 2-reductase

Reaction: 3'-NADP (MNXM163171) + (R)-pantoate (MNXM593) = 3'-NADPH (MNXM164186) + 2-dehydropantoate (MNXM959)
Not balanced or not checked.
Compounds:
- 3'-NADP (MNXM163171; sabiorkM:20795)
- (R)-pantoate (MNXM593; chebi:15980), C6H11O4, charge -1, SMILES CC(C)(CO)[C@@H](O)C(=O)[O-]
- 3'-NADPH (MNXM164186; sabiorkM:20796), C21H30N7NaO17P3, charge 0, SMILES N=C(O)C1=CN(C2OC(COP(=O)(O)OP(=O)(O)OCC3OC(N4C=NC5=C(N)N=CN=C54)C(OP(=O)(O)O)C3O)C(O)C2O)C=CC1.[Na]
- 2-dehydropantoate (MNXM959; chebi:11561), C6H9O4, charge -1, SMILES CC(C)(CO)C(=O)C(=O)[O-]
EC numbers: 1.1.1.169 (2-dehydropantoate 2-reductase)

The same reaction in each source database:
- SABIO-RK 6876: 2-Dehydropantoate + 3'-NADPH = (R)-Pantoate + 3'-NADP+
